MIR3591 (Homo sapiens): relations recorded in Comparative Toxicogenomics Database

MIR3591 is affected by N-Nitrosopyrrolidine [PMID 32234424]; benzo[a]pyrene [PMID 32234424]; paracetamol [PMID 28545106].